JA biosynthetic pathway and its involvement in orchestrating plant direct defense response
SWATH-MS-based quantitative proteomics reveals a uniquely intricate defense response in Cnaphalocrocis medinalis-resistant rice. Boon Huat Cheah, et al. Sci Rep. 2020;10:6597. PMC7406494, Figure 5

JA biosynthetic pathway and its involvement in orchestrating plant direct defense response. The expression fold change in LOX and OPR between Qingliu and TN1 at 0, 6, 24, and 72 h of insect herbivory is shown by square boxes from left to right accordingly. Red boxes denote upregulation with a 1.5-fold change, while green boxes denote downregulation with a 0.67-fold change. Chloroplasts, peroxisomes and cytoplasm are represented by green, orange and blue compartments, respectively. PLD = phospholipase, LOX = lipoxygenase, AOS = allene oxide synthase, AOC = allene oxide cyclase, OPDA = 12-oxo-phytodienoic acid, OPR = 12-oxo-phytodienoic acid reductase, JAR = acyl adenylate-forming enzyme, JA-Ile=conjugated jasmonyl-isoleucine.
